EC 3.1.3.45: 3-deoxy-manno-octulosonate-8-phosphatase (BRENDA)
BRENDA pathways: CMP-KDO biosynthesis
KEGG pathways: Lipopolysaccharide biosynthesis
MetaCyc pathways: CMP-2-keto-3-deoxy-D-glycero-D-galacto-nononate biosynthesis; CMP-3-deoxy-D-manno-octulosonate biosynthesis; CMP-8-amino-3,8-dideoxy-D-manno-octulosonate biosynthesis

Protein:
- Escherichia coli, Escherichia coli B / ATCC 11303, Bacteroides thetaiotaomicron, Burkholderia pseudomallei [Ray 1980, Baasov 1990, Wu 2003, Daughtry 2013, Park 2015]
- A0A0J9X241; Moraxella catarrhalis, Moraxella catarrhalis BC8 [Dhindwal 2015]
- HI_1679 (P45314); Haemophilus influenzae [Daughtry 2013]

Natural substrates and products:
- last enzyme of 3-deoxy-D-manno-octulosonate biosynthetic pathway; Escherichia coli [Wu 2003]
- 2-oxo-3-deoxy-D-manno-octulosonate 8-phosphate + H2O -> ? + phosphate (best substrate); Bacteroides thetaiotaomicron, Haemophilus influenzae [Daughtry 2013]
- 3-deoxy-D-manno-octulosonate 8-phosphate + H2O -> 3-deoxy-D-manno-octulosonate + phosphate; Escherichia coli, Escherichia coli B / ATCC 11303 [Ray 1980]
- 3-deoxy-D-manno-octulosonate 8-phosphate + H2O -> 3-deoxy-D-manno-octulosonate + phosphate (the enzyme is absolutely specific for the alpha-pyranose anomer); Escherichia coli [Baasov 1990]

Substrates and products:
- 2-oxo-3-deoxy-D-manno-octulosonate 8-phosphate + H2O -> ? + phosphate; Bacteroides thetaiotaomicron, Haemophilus influenzae [Daughtry 2013]
- 3-deoxy-D-manno-octulosonate 8-phosphate + H2O -> 3-deoxy-D-manno-octulosonate + phosphate (high specificity); Escherichia coli [Wu 2003]
- KDN 9-phosphate + H2O -> 3-deoxy-D-glycero-beta-D-galacto-non-2-ulopyranosonate + phosphate; Bacteroides thetaiotaomicron, Haemophilus influenzae [Daughtry 2013]

Metals and ions:
- divalent metal cofactor required; Escherichia coli [Wu 2003]
- Ba2+ (1 mM, little stimulation); Escherichia coli [Wu 2003]
- Ba2+ (1.0 mM, stimulates to a lesser extent than Co2+ or Mg2+); Escherichia coli [Ray 1980]
- Co2+ (1 mM, stimulation about 9fold); Escherichia coli [Wu 2003]
- Co2+ (1.0 mM, optimal concentration for stimulation); Escherichia coli [Ray 1980]
- Mg2+ (1 mM, stimulation about 9fold); Escherichia coli [Wu 2003]
- Mg2+ (1.0 mM, optimal concentration for stimulation); Escherichia coli [Ray 1980]
- Mg2+ (required); Bacteroides thetaiotaomicron, Haemophilus influenzae [Daughtry 2013]
- Mn2+ (1 mM, little stimulation); Escherichia coli [Wu 2003]
- Mn2+ (1.0 mM, stimulates to a lesser extent than Co2+ or Mg2+); Escherichia coli [Ray 1980]
- Zn2+ (1 mM, little stimulation); Escherichia coli [Wu 2003]
- Zn2+ (1.0 mM, stimulates to a lesser extent than Co2+ or Mg2+); Escherichia coli [Ray 1980]

Inhibitors (-):
- Ca2+; Escherichia coli [Ray 1980, Wu 2003]
- Cd2+; Escherichia coli [Ray 1980, Wu 2003]
- Cl-; Escherichia coli [Ray 1980]
- Cu2+; Escherichia coli [Ray 1980, Wu 2003]
- EDTA; Escherichia coli [Ray 1980]
- Hg2+; Escherichia coli [Ray 1980, Wu 2003]

KM:
- 0.0001 mM for 2-oxo-3-deoxy-D-manno-octulosonate 8-phosphate (at pH 7.0 and 25°C); Bacteroides thetaiotaomicron [Daughtry 2013]
- 0.0009 mM for KDN 9-phosphate (at pH 7.0 and 25°C); Bacteroides thetaiotaomicron [Daughtry 2013]
- 0.058 mM for 3-deoxy-D-manno-octulosonate 8-phosphate (in presence of 1.0 mM Co2+, 37°C); Escherichia coli [Ray 1980]
- 0.075 mM for 3-deoxy-D-manno-octulosonate 8-phosphate (pH 7.0, 37°C, presence of 1 mM Mg2+); Escherichia coli [Wu 2003]
- 0.091 mM for 3-deoxy-D-manno-octulosonate 8-phosphate (in presence of 1.0 mM Mg2+, 37°C); Escherichia coli [Ray 1980]
- 0.16 mM for 2-oxo-3-deoxy-D-manno-octulosonate 8-phosphate (at pH 7.0 and 25°C); Haemophilus influenzae [Daughtry 2013]
- 0.8 mM for 3-deoxy-D-manno-octulosonate 8-phosphate (37°C, pH 7.0); Escherichia coli [Baasov 1990]
- 1.6 mM for KDN 9-phosphate (at pH 7.0 and 25°C); Haemophilus influenzae [Daughtry 2013]

kcat:
- 0.021 s-1 for KDN 9-phosphate (at pH 7.0 and 25°C); Haemophilus influenzae [Daughtry 2013]
- 0.061 s-1 for KDN 9-phosphate (at pH 7.0 and 25°C); Bacteroides thetaiotaomicron [Daughtry 2013]
- 0.78 s-1 for 2-oxo-3-deoxy-D-manno-octulosonate 8-phosphate (at pH 7.0 and 25°C); Haemophilus influenzae [Daughtry 2013]
- 1.5 s-1 for 2-oxo-3-deoxy-D-manno-octulosonate 8-phosphate (at pH 7.0 and 25°C); Bacteroides thetaiotaomicron [Daughtry 2013]

kcat/KM:
- 0.013 mM-1 s-1 for KDN 9-phosphate (at pH 7.0 and 25°C); Haemophilus influenzae [Daughtry 2013]
- 0.069 mM-1 s-1 for KDN 9-phosphate (at pH 7.0 and 25°C); Bacteroides thetaiotaomicron [Daughtry 2013]
- 15 mM-1 s-1 for 2-oxo-3-deoxy-D-manno-octulosonate 8-phosphate (at pH 7.0 and 25°C); Bacteroides thetaiotaomicron [Daughtry 2013]
- 4.8 mM-1 s-1 for 2-oxo-3-deoxy-D-manno-octulosonate 8-phosphate (at pH 7.0 and 25°C); Haemophilus influenzae [Daughtry 2013]

Specific activity:
- 15.6 µmol/min/mg (37°C); Escherichia coli [Ray 1980]

Subunits:
- dimer (2 * 40000-43000, SDS-PAGE); Escherichia coli [Ray 1980]
- dimer (x-ray crystallography); Bacteroides thetaiotaomicron, Haemophilus influenzae [Daughtry 2013]
- tetramer (4 * 23000, SDS-PAGE, 4 * 19900, mass spectrometry); Escherichia coli [Wu 2003]
- tetramer 4 * 20000, SDS-PAGE; Burkholderia pseudomallei [Park 2015]

Molecular weight:
- 19900 Da (4 * 23000, SDS-PAGE, 4 * 19900, mass spectrometry); Escherichia coli [Wu 2003]
- 23000 Da (4 * 23000, SDS-PAGE, 4 * 19900, mass spectrometry); Escherichia coli [Wu 2003]
- 80000 Da (gel filtration); Escherichia coli [Ray 1980]
- 89000 Da (gel filtration); Escherichia coli [Wu 2003]
- 90000 dynamic light scattering; Burkholderia pseudomallei [Park 2015]

pH optimum:
- 5.5; Escherichia coli [Wu 2003]
- 5.5-6.5; Escherichia coli [Ray 1980]

pH range:
- 5.5-7; Escherichia coli [Wu 2003]

pI:
- 4.7-4.8 (isoelectric focusing); Escherichia coli [Wu 2003]

Stability:
- loss of activity upon repeated freezing and thawing; Escherichia coli [Ray 1980]

Storage:
- -90°C, stable for up to 2 months in 0.02 M Tris-acetate buffer; Escherichia coli [Ray 1980]
- 4°C, stable for at least 2 weeks; Escherichia coli [Ray 1980]

Crystal structure:
- enzyme bound to Mg2+ and metavanadate, hanging drop vapor diffusion method, using 30% (w/v) polyethylene glycol MME 550, 40 mM MgCl2 and 100 mM HEPES (pH 7.5), at 18°C; Bacteroides thetaiotaomicron, Haemophilus influenzae [Daughtry 2013]
- structures of KdsC in complex with Mg2+, citrate and products and capturing of transition states of the enzyme. The binding of ligands does not cause any specific conformational changes in the active site. The conformation of substrate 3-deoxy-D-manno-octulosonic acid is different from ist conformation when it binds as a cleaved product. An intersubunit tunnel is observed; Moraxella catarrhalis [Dhindwal 2015]
- to 2.25 A resolution, space group P212121. Four protomers of YrbI in the asymmetric unit form a tetramer; Burkholderia pseudomallei [Park 2015]

Cloning:
- expressed in Escherichia coli BL21(DE3) cells; Bacteroides thetaiotaomicron, Haemophilus influenzae [Daughtry 2013]
- expression in Escherichia coli; Moraxella catarrhalis, Burkholderia pseudomallei [Dhindwal 2015, Park 2015]

Purification:
- recombinant protein; Moraxella catarrhalis, Burkholderia pseudomallei [Dhindwal 2015, Park 2015]
- TALON metal affinity resin column chromatography; Bacteroides thetaiotaomicron, Haemophilus influenzae [Daughtry 2013]

Names used:
- 2-keto-3-deoxy-D-manno-octulosonate 8-phosphate phosphohydrolase; Bacteroides thetaiotaomicron, Haemophilus influenzae [Daughtry 2013]
- KDO8P phosphatase; Bacteroides thetaiotaomicron, Haemophilus influenzae [Daughtry 2013]
- KDO8PP; Bacteroides thetaiotaomicron, Haemophilus influenzae [Daughtry 2013]
- KdsC; Moraxella catarrhalis [Dhindwal 2015]
- yrbI; Burkholderia pseudomallei [Park 2015]

References:
[Ray 1980] Ray, P.H.; Benedict, C.D. Purification and characterization of a specific 3-deoxy-D-manno-octulosonate 8-phosphate phosphatase from Escherichia coli B (1980), J. Bacteriol., 142, 60-68.
[Baasov 1990] Baasov, T.; Jakob, A. Anomeric specificity of 3-deoxy-D-manno-2-octulosonate 8-phosphate phosphatase from Escherichia coli (1990), J. Am. Chem. Soc., 112, 4972-4974.
[Wu 2003] Wu, J.; Woodard, R.W. Escherichia coli YrbI is 3-deoxy-D-manno-octulosonate 8-phosphate phosphatase (2003), J. Biol. Chem., 278, 18117-18123.
[Daughtry 2013] Daughtry, K.D.; Huang, H.; Malashkevich, V.; Patskovsky, Y.; Liu, W.; Ramagopal, U.; Sauder, J.M.; Burley, S.K.; Almo, S.C.; Dunaway-Mariano, D.; Allen, K.N. Structural basis for the divergence of substrate specificity and biological function within HAD phosphatases in lipopolysaccharide and sialic acid biosynthesis (2013), Biochemistry, 52, 5372-5386.
[Dhindwal 2015] Dhindwal, S.; Priyadarshini, P.; Patil, D.N.; Tapas, S.; Kumar, P.; Tomar, S.; Kumar, P. Ligand-bound structures of 3-deoxy-D-manno-octulosonate 8-phosphate phosphatase from Moraxella catarrhalis reveal a water channel connecting to the active site for the second step of catalysis (2015), Acta Crystallogr. Sect. D, 71, 239-255 .
[Park 2015] Park, J.; Lee, D.; Kim, M.; Kim, D.; Shin, D. A preliminary X-ray study of 3-deoxy-D-manno-oct-2-ulosonic acid 8-phosphate phosphatase (YrbI) from Burkholderia pseudomallei (2015), Acta Crystallogr. Sect. F, 71, 790-793 .